EC 2.6.1.37: 2-aminoethylphosphonate--pyruvate transaminase

Reaction catalysed:
- (2-aminoethyl)phosphonate + pyruvate = phosphonoacetaldehyde + L-alanine
Other names: (2-aminoethyl)phosphonate--pyruvate aminotransferase; (2-aminoethyl)phosphonate transaminase; (2-aminoethyl)phosphonic acid aminotransferase; 2-aminoethylphosphonate aminotransferase; 2-aminoethylphosphonate--pyruvate aminotransferase
Comments:
- 2-Aminoethylarsonate can replace 2-aminoethylphosphonate as a substrate.
Class: Transferases (EC 2.-.-.-) > Transferring nitrogenous groups (EC 2.6.-.-) > Transaminases (EC 2.6.1.-)
Rhea reactions: (2-aminoethyl)phosphonate + pyruvate = phosphonoacetaldehyde + L-alanine (RHEA:17021)
Cofactors recorded on its proteins: pyridoxal 5'-phosphate (82), Mg(2+) (2), Zn(2+) (1)
Pathways recorded on its proteins:
- Phosphorus metabolism; phosphonate biosynthesis (1)

Swiss-Prot proteins (82 in 78 organisms):
- Aeromonas hydrophila subsp. hydrophila (strain ATCC 7966 / DSM 30187 / BCRC 13018 / CCUG 14551 / JCM 1027 / KCTC 2358 / NCIMB 9240 / NCTC 8049): phnW (A0KJL8)
- Bacillus anthracis: phnW (Q81TE0)
- Bacillus anthracis (strain A0248): phnW (C3P4E3)
- Bacillus anthracis (strain CDC 684 / NRRL 3495): phnW (C3LAM8)
- Bacillus cereus: phnW (Q8RLU1)
- Bacillus cereus (strain 03BB102): phnW (C1EM34)
- Bacillus cereus (strain AH187): phnW (B7HK48)
- Bacillus cereus (strain AH820): phnW (B7JFQ9)
- Bacillus cereus (strain ATCC 10987 / NRS 248): phnW (Q73BH8)
- Bacillus cereus (strain ATCC 14579 / DSM 31 / CCUG 7414 / JCM 2152 / NBRC 15305 / NCIMB 9373 / NCTC 2599 / NRRL B-3711): phnW (Q81G81)
- Bacillus cereus (strain B4264): phnW (B7HH81)
- Bacillus cereus (strain G9842): phnW (B7IN19)
- Bacillus cereus (strain Q1): phnW (B9IUR6)
- Bacillus cereus (strain ZK / E33L): phnW (Q63E45)
- Bacillus cytotoxicus (strain DSM 22905 / CIP 110041 / 391-98 / NVH 391-98): phnW (A7GMM0)
- Bacillus mycoides (strain KBAB4) (Bacillus weihenstephanensis): phnW (A9VKQ3)
- Bacillus thuringiensis (strain Al Hakam): phnW (A0RBE9)
- Bacillus thuringiensis subsp. konkukian (strain 97-27): phnW (Q6HLM0)
- Bacteroides fragilis (strain ATCC 25285 / DSM 2151 / CCUG 4856 / JCM 11019 / LMG 10263 / NCTC 9343 / Onslow / VPI 2553 / EN-2): phnW (Q5L9Q0)
- Bacteroides fragilis (strain YCH46): phnW (Q64PZ3)
- Burkholderia ambifaria (strain MC40-6): phnW (B1Z0T3)
- Burkholderia lata (strain ATCC 17760 / DSM 23089 / LMG 22485 / NCIMB 9086 / R18194 / 383): phnW1 (Q39AP8), phnW2 (Q39BS5)
- Burkholderia mallei (strain ATCC 23344): phnW (Q62CM5)
- Burkholderia mallei (strain NCTC 10229): phnW (A2S233)
- Burkholderia mallei (strain NCTC 10247): phnW (A3MCV7)
- Burkholderia mallei (strain SAVP1): phnW (A1UZE5)
- Burkholderia orbicola (strain AU 1054): phnW (Q1BQZ3)
- Burkholderia pseudomallei (strain 1106a): phnW (A3P2G7)
- Burkholderia pseudomallei (strain 1710b): phnW (Q3JH97)
- Burkholderia pseudomallei (strain 668): phnW (A3NGW6)
- Burkholderia pseudomallei (strain K96243): phnW (Q63NF6)
- Burkholderia thailandensis (strain ATCC 700388 / DSM 13276 / CCUG 48851 / CIP 106301 / E264): phnW (Q2T3K6)
- Clostridioides difficile (strain 630) (Peptoclostridium difficile): phnXW (Q183T0)
- Cupriavidus necator (strain ATCC 17699 / DSM 428 / KCTC 22496 / NCIMB 10442 / H16 / Stanier 337) (Ralstonia eutropha): phnW (Q0JZT9)
- Cupriavidus pinatubonensis (strain JMP 134 / LMG 1197) (Cupriavidus necator (strain JMP 134)): phnW1 (Q46UV8), phnW2 (Q46NS0)
- Cupriavidus taiwanensis (strain DSM 17343 / BCRC 17206 / CCUG 44338 / CIP 107171 / LMG 19424 / R1) (Ralstonia taiwanensis (strain LMG 19424)): phnW (B3RBH4)
- Hahella chejuensis (strain KCTC 2396): phnW (Q2SHM3)
- Klebsiella pneumoniae subsp. pneumoniae (strain ATCC 700721 / MGH 78578): phnW (A6TFW2)
- Lactiplantibacillus plantarum (strain ATCC BAA-793 / NCIMB 8826 / WCFS1) (Lactobacillus plantarum): phnW (Q88YN9)
- Lysinibacillus sphaericus (strain C3-41): phnW (B1HPR6)
- Paraburkholderia phymatum (strain DSM 17167 / CIP 108236 / LMG 21445 / STM815) (Burkholderia phymatum): phnW (B2JLS3)
- Paraburkholderia xenovorans (strain LB400): phnW1 (Q13YI7), phnW2 (Q13P97)
- Phocaeicola vulgatus (strain ATCC 8482 / DSM 1447 / JCM 5826 / CCUG 4940 / NBRC 14291 / NCTC 11154) (Bacteroides vulgatus): phnW (A6L4N0)
- Polaromonas sp. (strain JS666 / ATCC BAA-500): phnW1 (Q128B2), phnW2 (Q122G2)
- Pseudomonas aeruginosa (strain ATCC 15692 / DSM 22644 / CIP 104116 / JCM 14847 / LMG 12228 / 1C / PRS 101 / PAO1): phnW (Q9I434)
- Pseudomonas aeruginosa (strain UCBPP-PA14): phnW (Q02JF1)
- Pseudomonas entomophila (strain DSM 28517 / CCUG 61470 / CECT 7985 / L48): phnW (Q1I7U0)
- Pseudomonas fluorescens (strain ATCC BAA-477 / NRRL B-23932 / Pf-5): phnW (Q4K9L8)
- Pseudomonas fluorescens (strain Pf0-1): phnW (Q3K9Y3)
- Pseudomonas putida (Arthrobacter siderocapsulatus): phnW (Q8RSQ4)
- Pseudomonas putida (strain ATCC 47054 / DSM 6125 / CFBP 8728 / NCIMB 11950 / KT2440): phnW (Q88KT0)
- Pseudomonas putida (strain ATCC 700007 / DSM 6899 / JCM 31910 / BCRC 17059 / LMG 24140 / F1): phnW (A5W695)
- Pseudomonas putida (strain GB-1): phnW (B0KIG1)
- Pseudomonas putida (strain W619): phnW (B1JBM5)
- Psychromonas ingrahamii (strain DSM 17664 / CCUG 51855 / 37): phnW (A1SY89)
- Rhizobium meliloti (strain 1021) (Ensifer meliloti) (Sinorhizobium meliloti): phnW (Q92UV9)
- Salmonella agona (strain SL483): phnW (B5EXH1)
- Salmonella choleraesuis (strain SC-B67): phnW (Q57SD3)
- Salmonella dublin (strain CT_02021853): phnW (B5FKT6)
- Salmonella enteritidis PT4 (strain P125109): phnW (B5QTH9)
- Salmonella gallinarum (strain 287/91 / NCTC 13346): phnW (B5R6T2)
- Salmonella heidelberg (strain SL476): phnW (B4T9C6)
- Salmonella newport (strain SL254): phnW (B4SWS3)
- Salmonella paratyphi A (strain AKU_12601): phnW (B5BDA1)
- Salmonella paratyphi A (strain ATCC 9150 / SARB42): phnW (Q5PFR0)
- Salmonella paratyphi B (strain ATCC BAA-1250 / SPB7): phnW (A9MWZ9)
- Salmonella paratyphi C (strain RKS4594): phnW (C0Q7V5)
- Salmonella schwarzengrund (strain CVM19633): phnW (B4TMB1)
- Salmonella typhi: phnW (Q8Z8W6)
- Salmonella typhimurium (strain LT2 / SGSC1412 / ATCC 700720): phnW (P96060)
- Syntrophobacter fumaroxidans (strain DSM 10017 / MPOB): phnW (A0LMC0)
- Treponema denticola (strain ATCC 35405 / DSM 14222 / CIP 103919 / JCM 8153 / KCTC 15104): pntC (Q73MU2)
- Vibrio cholerae serotype O1 (strain ATCC 39315 / El Tor Inaba N16961): phnW (Q9KLY7)
- Vibrio cholerae serotype O1 (strain ATCC 39541 / Classical Ogawa 395 / O395): phnW (A5F049)
- Vibrio cholerae serotype O1 (strain M66-2): phnW (C3LVL9)
- Vibrio parahaemolyticus serotype O3:K6 (strain RIMD 2210633): phnW (Q87JL4)
- Vibrio vulnificus (strain CMCP6): phnW (Q8D3M4)
- Vibrio vulnificus (strain YJ016): phnW (Q7MF44)
